Transport, Peroxisomal in Saccharomyces cerevisiae S288C
Subsystem of OptFlux repository model iTO977, a genome-scale metabolic model of Saccharomyces cerevisiae S288C. It holds 25 reactions and 4 genes.

1. AKG transporter, peroxisome
   2-oxoglutarate_C5H6O5 [cytoplasm] <=> 2-oxoglutarate_C5H6O5 [peroxisome]

2. acetylcarnitine transport out of peroxisome
   O-acetylcarnitine_C9H17NO4 [peroxisome] => O-acetylcarnitine_C9H17NO4 [cytoplasm]

3. NMN peroxisomal transport via proton symport
   nicotinamide mononucleotide_C11H15N2O8P [cytoplasm] <=> nicotinamide mononucleotide_C11H15N2O8P [peroxisome] + H(+) [peroxisome] Closed in the default model.

4. tyrosine peroxisomal transport via proton symport
   L-tyrosine_C9H11NO3 [peroxisome] + H(+) [peroxisome] => L-tyrosine_C9H11NO3 [cytoplasm]

5. 3-(4-hydroxyphenyl)pyruvate peroxisomal transport via proton symport
   3-(4-hydroxyphenyl)pyruvate_C9H8O4 [cytoplasm] <=> 3-(4-hydroxyphenyl)pyruvate_C9H8O4 [peroxisome] + H(+) [peroxisome]

6. glyoxylate transport, peroxisomal
   glyoxylate_C2H2O3 [cytoplasm] <=> glyoxylate_C2H2O3 [peroxisome] Closed in the default model.

7. fatty acid intracellular transport
   C24-CoA [peroxisome] => C24-CoA [cytoplasm]

8. fatty acid peroxisomal transport
   hexadecanoyl-9-ene acid [peroxisome] => hexadecanoyl-9-ene acid [cytoplasm]

9. fatty acid peroxisomal transport
   palmitic acid_C16H32O2 [peroxisome] => palmitic acid_C16H32O2 [cytoplasm]

10. fatty acid peroxisomal transport
   C24 acid [peroxisome] => C24 acid [cytoplasm]
   Genes: FAT1 [YBR041W]

11. fatty acid peroxisomal transport
   C26 acid [peroxisome] => C26 acid [cytoplasm]
   Genes: FAT1 [YBR041W]

12. fatty acid peroxisomal transport
   decanoic acid_C10H20O2 [cytoplasm] => decanoic acid_C10H20O2 [peroxisome]

13. fatty acid peroxisomal transport
   lauric acid_C12H24O2 [cytoplasm] => lauric acid_C12H24O2 [peroxisome]

14. fatty acid intracellular transport
   C26-CoA [cytoplasm] <=> C26-CoA [peroxisome] Closed in the default model.

15. malate/oxaloacetate shuttle
   oxaloacetate_C4H4O5 [cytoplasm] + malate_C4H6O5 [peroxisome] <=> malate_C4H6O5 [cytoplasm] + oxaloacetate_C4H4O5 [peroxisome] Closed in the default model.

16. aspartate-glutamate peroxisomal shuttle
   L-aspartate_C4H7NO4 [cytoplasm] + L-glutamate_C5H9NO4 [peroxisome] <=> L-aspartate_C4H7NO4 [peroxisome] + L-glutamate_C5H9NO4 [cytoplasm]

17. AMP/ATP transporter, peroxisomal
   AMP_C10H14N5O7P [peroxisome] + ATP_C10H16N5O13P3 [cytoplasm] => ATP_C10H16N5O13P3 [peroxisome] + AMP_C10H14N5O7P [cytoplasm]
   Genes: ANT1 [YPR128C]

18. fatty acid peroxisomal transport via ABC system
   ATP_C10H16N5O13P3 [peroxisome] + trans-2-C14-CoA [cytoplasm] => trans-2-C14-CoA [peroxisome] + ADP_C10H15N5O10P2 [peroxisome] + phosphate_H3O4P [peroxisome] + H(+) [peroxisome]
   Genes: PXA2 [YKL188C] and PXA1 [YPL147W]

19. fatty acyl-CoA transport via ABC system
   stearic acid_C18H36O2 [peroxisome] + ADP_C10H15N5O10P2 [peroxisome] + phosphate_H3O4P [peroxisome] + H(+) [peroxisome] => ATP_C10H16N5O13P3 [peroxisome] + stearic acid_C18H36O2 [cytoplasm]
   Genes: PXA2 [YKL188C] and PXA1 [YPL147W]

20. fatty acyl-CoA peroxisomal transport via ABC system
   ADP_C10H15N5O10P2 [peroxisome] + hexadecanoyl-9-ene-CoA [peroxisome] + phosphate_H3O4P [peroxisome] + H(+) [peroxisome] => ATP_C10H16N5O13P3 [peroxisome] + hexadecanoyl-9-ene-CoA [cytoplasm]
   Genes: PXA2 [YKL188C] and PXA1 [YPL147W]

21. fatty acyl-CoA peroxisomal transport via ABC system
   palmitoyl-CoA_C37H66N7O17P3S [peroxisome] + ADP_C10H15N5O10P2 [peroxisome] + phosphate_H3O4P [peroxisome] + H(+) [peroxisome] => palmitoyl-CoA_C37H66N7O17P3S [cytoplasm] + ATP_C10H16N5O13P3 [peroxisome]
   Genes: PXA2 [YKL188C] and PXA1 [YPL147W]

22. ADP/ATP transporter, peroxisomal
   ADP_C10H15N5O10P2 [peroxisome] + ATP_C10H16N5O13P3 [cytoplasm] => ATP_C10H16N5O13P3 [peroxisome] + ADP_C10H15N5O10P2 [cytoplasm]
   Genes: ANT1 [YPR128C]

23. CO2 peroxisomal transport
   CO2_CO2 [peroxisome] => CO2_CO2 [cytoplasm]

24. citrate/malate antiport into peroxisome
   citrate_C6H8O7 [cytoplasm] + malate_C4H6O5 [peroxisome] => malate_C4H6O5 [cytoplasm] + citrate_C6H8O7 [peroxisome]

25. citrate/isocitrate antiport into peroxisome
   isocitrate_C6H8O7 [cytoplasm] + citrate_C6H8O7 [peroxisome] => citrate_C6H8O7 [cytoplasm] + isocitrate_C6H8O7 [peroxisome]